PTP4A3 (protein tyrosine phosphatase type IVA, member 3)
Signalling relations curated in SPIKE. Organism: Homo sapiens.

Interacts with: PSMD3 (Y2H) [PMID 17145710, 17353931]; CAPG (IP) [PMID 17353931]; ATP1B3 (Y2H) [PMID 17145710, 17353931]; GBF1 (Y2H) [PMID 17145710, 17353931]; MYO1B (Y2H) [PMID 17145710]; CDK2 (Y2H) [PMID 17145710, 17353931]; ATP2A2 (Y2H) [PMID 17145710, 17353931]; SEC63 (Y2H) [PMID 17145710, 17353931]; MSH2 (Y2H) [PMID 17145710, 17353931]; XPO5 (Y2H) [PMID 17145710, 17353931]; GCN1 (Y2H) [PMID 17145710, 17353931]; PDCD6IP (Y2H) [PMID 17145710]; SSR3 (Y2H) [PMID 17145710, 17353931]; SSR4 (Y2H) [PMID 17145710, 17353931]; SSR1 (Y2H) [PMID 17145710, 17353931]; STAT1 (Y2H) [PMID 17145710]; HEATR3 (Y2H) [PMID 17145710]; ATAD3A (Y2H) [PMID 17145710, 17353931]; AIFM1 (Y2H) [PMID 17145710, 17353931]; ARFGEF1 (Y2H) [PMID 17145710, 17353931]; MCM3 (Y2H) [PMID 17145710, 17353931]; SURF4 (Y2H) [PMID 17145710]; IPO4 (Y2H) [PMID 17145710, 17353931]; ATP1A4 (Y2H) [PMID 17145710]; MDN1 (Y2H) [PMID 17145710, 17353931]
Interacts with: IPO11 (Y2H) [PMID 17145710]; DNAJB11 (Y2H) [PMID 17145710, 17353931]; CNNM3 (Y2H) [PMID 17145710, 17353931]; BRINP1 (IP) [PMID 17353931]; SLC3A2 (Y2H) [PMID 17145710, 17353931]; HEATR1 (Y2H) [PMID 17145710, 17353931]; MMS19 (Y2H) [PMID 17145710, 17353931]; NCAPG (IP) [PMID 17353931]; NUBP2 (Y2H) [PMID 17145710]; TMEM41B (Y2H) [PMID 17145710, 17353931]; GTF2I (Y2H) [PMID 17145710, 17353931]; CCAR2 (Y2H) [PMID 17145710]; FNTA (Y2H) [PMID 17145710]; PSPH (Y2H) [PMID 17145710]; STRAP (Y2H) [PMID 17145710, 17353931]; EIF4G2 (Y2H) [PMID 17145710, 17353931]; EFTUD2 (Y2H) [PMID 17145710, 17353931]; USO1 (IP) [PMID 17353931]; MCM7 (Y2H) [PMID 17145710, 17353931]; UBE3C (Y2H) [PMID 17145710]; NCDN (Y2H) [PMID 17145710, 17353931]; DNAAF5 (Y2H) [PMID 17145710, 17353931]; BAG2 (Y2H) [PMID 17145710]; PRPSAP1 (Y2H) [PMID 17145710, 17353931]; ATXN10 (Y2H) [PMID 17145710, 17353931]
Interacts with: NUP93 (Y2H) [PMID 17145710, 17353931]; TOMM22 (Y2H) [PMID 17145710]; TANGO6 (IP) [PMID 17353931]; UBE4A (Y2H) [PMID 17145710, 17353931]; ZW10 (Y2H) [PMID 17145710]; EPPK1 (Y2H) [PMID 17145710, 17353931]; PDXDC1 (IP) [PMID 17353931]; DDOST (Y2H) [PMID 17145710, 17353931]; TNPO3 (Y2H) [PMID 17145710, 17353931]; DPM1 (Y2H) [PMID 17145710]; MXI1 (IP) [PMID 17353931]; OPA1 (Y2H) [PMID 17145710, 17353931]; KRT77 (Y2H) [PMID 17145710]; UFL1 (Y2H) [PMID 17145710]; DAB2IP (IP) [PMID 17353931]; TNPO2 (Y2H) [PMID 17145710, 17353931]; SEC61A1 (Y2H) [PMID 17145710, 17353931]; ATP6V1H (Y2H) [PMID 17145710, 17353931]; ECPAS (Y2H) [PMID 17145710, 17353931]; LRPPRC (Y2H) [PMID 17145710, 17353931]; POLD1 (Y2H) [PMID 17145710, 17353931]; GEMIN4 (Y2H) [PMID 17145710, 17353931]; CLPX (Y2H) [PMID 17145710]; HSD17B11 (Y2H) [PMID 17145710, 17353931]; CUL2 (Y2H) [PMID 17145710]
Interacts with: RAB3GAP1 (Y2H) [PMID 17145710, 17353931]; ABCD3 (Y2H) [PMID 17145710, 17353931]; DNAJC11 (Y2H) [PMID 17145710]; HACD3 (Y2H) [PMID 17145710]; FNTB (Y2H) [PMID 17145710]; TMEM33 (Y2H) [PMID 17145710, 17353931]; LTN1 (Y2H) [PMID 17145710, 17353931]; RAB3GAP2 (Y2H) [PMID 17145710, 17353931]; PCNA (Y2H) [PMID 17145710]; SRPRB (Y2H) [PMID 17145710, 17353931]; HNRNPM (Y2H) [PMID 17145710, 17353931]; OAT (Y2H) [PMID 17145710]; TBC1D15 (Y2H) [PMID 17145710]; PDS5A (IP) [PMID 17353931]; UNC45A (Y2H) [PMID 17145710, 17353931]; TTC27 (Y2H) [PMID 17145710, 17353931]; XPO7 (Y2H) [PMID 17145710, 17353931]; DDX20 (Y2H) [PMID 17145710, 17353931]; KIFBP (Y2H) [PMID 17145710, 17353931]; PTP4A3 (IP) [PMID 17353931]; PTP4A3 (IP) [PMID 17353931]; NUP188 (Y2H) [PMID 17145710, 17353931]; MYO1C (Y2H) [PMID 17145710, 17353931]; DNAJA1 (Y2H) [PMID 17145710, 17353931]; MAD2L1 (Y2H) [PMID 17145710]
Interacts with: FANCI (Y2H) [PMID 17145710, 17353931]; AHSA1 (Y2H) [PMID 17145710, 17353931]; SMC2 (IP) [PMID 17353931]